CDC34 (cell division cycle 34 homolog (S. cerevisiae))
Signalling relations curated in SPIKE. Organism: Homo sapiens.

Upstream: CK2 regulates (effect not stated) CDC34 by phosphorylation [Litchfield 2003, PMID 12396231]
Downstream: CDC34 inhibits (-) NFKBIA by ubiquitination [Gonen 1999, PMID 10329681]
Interacts with: PPP1CB (Y2H) [PMID 17145710]; PPP1CC (Y2H) [PMID 17145710]; EIF3K (Y2H) [PMID 19549727]; TMEM14C (Y2H) [PMID 19549727]; DUSP1 (Y2H) [PMID 17145710]; CREM (IP) [PMID 16189514]; CSNK2B (IP) [PMID 11546811, 16713569, 19549727]; CSNK2A1 [PMID 11546811]; ZNRF1 [PMID 19549727]; BTRC [PMID 12037680]; SKP2 (IP) [PMID 16189514]; MYBL2 (IP) [PMID 16189514]; TIMM13 (Y2H) [PMID 19549727]